# erlotinib
Type: chemical
Organism: Homo sapiens
Identifier: CHEBI:114785

Targets:
- erlotinib (chemical) down-regulates the activity of EGFR by chemical inhibition. PMID 22037378